Curated chemical-gene interactions, Comparative Toxicogenomics Database
Organism: Rattus norvegicus

Interactions in context:
- the compound inhibits the reaction [Lipopolysaccharides results in increased expression of NOS2 mRNA] (PMID 10231168)
- the compound inhibits the reaction [Lipopolysaccharides results in increased expression of NOS2 protein] (PMID 10231168)
- the compound results in increased oxidation of and results in increased expression of SLC12A2 protein (PMID 25817889)
- the compound results in increased phosphorylation of and results in increased activity of SLC12A2 protein (PMID 25817889)
- the compound inhibits the reaction [Lipopolysaccharides results in increased secretion of TNF protein] (PMID 10231168)

Effects on cell and tissue processes:
- the compound results in increased apoptotic chromosome condensation, in Kidney Cortex, Kidney Tubules, Proximal (PMID 28321044)
- the compound results in increased organ growth, in Kidney (PMID 28321044)

Compound: tert-Butyl Alcohol (MeSH D020002)
